MNXR182717: TrnRxn_cpd23642

Reaction: sodium nitrate (MNXM161185) [side 1] = sodium nitrate (MNXM161185) [side 2]
Mass and charge balanced. Transport between compartments.

The same reaction in each source database:
- ModelSEED rxn39109 (TrnRxn_cpd23642): NaNO3 [inside] = NaNO3 [outside]
